p-Coumaroyl-CoA
KEGG compound C00223
Also called: 4-Coumaroyl-CoA; 4-Hydroxycinnamoyl-CoA; trans-4-Coumaroyl-CoA; (E)-4-Coumaroyl-CoA

Properties:
Formula: C30H42N7O18P3S
Exact mass: 913.1520
Mol weight: 913.68

Reactions:
p-Coumaroyl-CoA + 3 Malonyl-CoA <=> Naringenin chalcone + 4 CoA + 3 CO2 (R01613, EC 2.3.1.74)
3 Malonyl-CoA + p-Coumaroyl-CoA <=> 4 CoA + Resveratrol + 4 CO2 (R01614, EC 2.3.1.95)
4-Hydroxycinnamyl aldehyde + CoA + NADP+ <=> p-Coumaroyl-CoA + NADPH + H+ (R01615, EC 1.2.1.44)
ATP + 4-Coumarate + CoA <=> AMP + Diphosphate + p-Coumaroyl-CoA (R01616, EC 6.2.1.12)
p-Coumaroyl-CoA + Agmatine <=> p-Coumaroylagmatine + CoA (R01617, EC 2.3.1.64)
p-Coumaroyl-CoA + Shikimate <=> CoA + 4-Coumaroylshikimate (R02416, EC 2.3.1.133)
p-Coumaroyl-CoA + Anthocyanidin-3,5-diglucoside <=> CoA + Anthocyanidin 3-glucoside-5-hydroxycinnamoylglucoside (R05163, EC 2.3.1.153)
Cyanidin 3-O-glucoside + p-Coumaroyl-CoA <=> Cyanidin 3-O-(6-O-p-coumaroyl)glucoside + CoA (R06544, EC 2.3.1.215)
Cyanidin 3,5-O-diglucoside + p-Coumaroyl-CoA <=> Cyanidin 3-O-(6-O-p-coumaroyl)glucoside-5-O-glucoside + CoA (R06545, EC 2.3.1.215)
p-Coumaroyl-CoA + 3 Malonyl-CoA + NADPH + H+ <=> Isoliquiritigenin + 4 CoA + 3 CO2 + NADP+ + H2O (R06568, EC 2.3.1.170)
Kaempferol 3-sophorotrioside + p-Coumaroyl-CoA <=> Kaempferol 3-O-[6-(4-coumaroyl)-beta-D-glucosyl-(1->2)-beta-D-glucosyl-(1->2)-beta-D-glucoside] + CoA (R06806, EC 2.3.1.173)
p-Coumaroyl-CoA + Quinate <=> CoA + p-Coumaroyl quinic acid (R07432, EC 2.3.1.133)
p-Coumaroyl-CoA <=> Caffeoyl-CoA (R07436, EC 1.14.13.-)
Pelargonin + p-Coumaroyl-CoA <=> Pelargonidin 3-O-beta-D-glucoside 5-O-(6-coumaroyl-beta-D-glucoside) + CoA (R07880, EC 2.3.1.153)
Cyanidin 3,5-O-diglucoside + p-Coumaroyl-CoA <=> Cyanidin 3-O-beta-D-glucoside 5-O-(6-coumaroyl-beta-D-glucoside) + CoA (R07882, EC 2.3.1.153)
Delphinidin 3,5-diglucoside + p-Coumaroyl-CoA <=> Delphinidin 3-O-beta-D-glucoside 5-O-(6-coumaroyl-beta-D-glucoside) + CoA (R07883, EC 2.3.1.153)
Pelargonidin 3-O-glucoside + p-Coumaroyl-CoA <=> Pelargonidin 3-(6-p-coumaroyl)glucoside + CoA (R07927, EC 2.3.1.215)
Delphinidin 3-O-glucoside + p-Coumaroyl-CoA <=> Delphinidin 3-(6-p-coumaroyl)glucoside + CoA (R07929, EC 2.3.1.215)
p-Coumaroyl-CoA + CoA + NAD+ + H2O <=> 4-Hydroxybenzoyl-CoA + Acetyl-CoA + NADH + H+ (R08767)
p-Coumaroyl-CoA + Malonyl-CoA + Hexanoyl-CoA + H2O <=> 1-(4-Hydroxyphenyl)-1-decene-3,5-dione + 3 CoA + 2 CO2 (R08796)
p-Coumaroyl-CoA + Malonyl-CoA <=> p-Coumaroyl-diketide-CoA + CoA + CO2 (R08805, EC 2.3.1.218)
p-Coumaroyl-diketide-CoA + p-Coumaroyl-CoA + H2O <=> Bisdemethoxycurcumin + 2 CoA + CO2 (R08807, EC 2.3.1.219)
Feruloyl-diketide-CoA + p-Coumaroyl-CoA + H2O <=> Demethoxycurcumin + 2 CoA + CO2 (R08809, EC 2.3.1.219)
Cinnamoyl-CoA + [Reduced NADPH---hemoprotein reductase] + Oxygen <=> p-Coumaroyl-CoA + [Oxidized NADPH---hemoprotein reductase] + H2O (R08815, EC 1.14.14.91, 1.14.13.11)
3 p-Coumaroyl-CoA + Spermidine <=> N1,N5,N10-Tricoumaroyl spermidine + 3 CoA (R08983)
p-Coumaroyl-CoA + Putrescine <=> CoA + p-Coumaroylputrescine (R09256, EC 2.3.1.-)
2 p-Coumaroyl-CoA + Malonyl-CoA + H2O <=> 3 CoA + Bisdemethoxycurcumin + 2 CO2 (R10233, EC 2.3.1.211)
p-Coumaroyl-CoA + Malonyl-CoA + H2O <=> 2 CoA + 4-Hydroxycinnamoylmethane + 2 CO2 (R10234, EC 2.3.1.212)
p-Coumaroyl-CoA + Anthocyanidin 3-O-beta-D-glucoside <=> CoA + Anthocyanidin 3-O-[6-O-(4-hydroxycinnamoyl)-beta-D-glucoside] (R10237, EC 2.3.1.215)
p-Coumaroyl-CoA + S-Adenosyl-L-methionine <=> CoA + 5'-Methylthioadenosine + N-(4-Coumaroyl)-L-homoserine lactone (R10529, EC 2.3.1.229)
2 p-Coumaroyl-CoA + Spermidine <=> 2 CoA + N1,N8-Bis(4-coumaroyl)spermidine (R11200, EC 2.3.1.249)
Dihydro-4-coumaroyl-CoA + NADP+ <=> p-Coumaroyl-CoA + NADPH + H+ (R12112, EC 1.3.1.117)
p-Coumaroyl-CoA + 2-Oxoglutarate + Oxygen <=> 2,4-Dihydroxycinnamoyl-CoA + Succinate + CO2 (R12306, EC 1.14.11.62)
(R)-3-(4-Hydroxyphenyl)lactoyl-CoA <=> p-Coumaroyl-CoA + H2O (R12488, EC 4.2.1.175)
p-Coumaroyl-CoA + (R)-3-(4-Hydroxyphenyl)lactate <=> 4-Coumarate + (R)-3-(4-Hydroxyphenyl)lactoyl-CoA (R12492, EC 2.8.3.17)
p-Coumaroyl-CoA + 5-Hydroxyanthranilate <=> Avenanthramide A + CoA (R12736, EC 2.3.1.302)

Pathways:
Ubiquinone and other terpenoid-quinone biosynthesis (map00130)
Arginine and proline metabolism (map00330)
Phenylpropanoid biosynthesis (map00940)
Flavonoid biosynthesis (map00941)
Stilbenoid, diarylheptanoid and gingerol biosynthesis (map00945)
Biosynthesis of various alkaloids (map00996)
Biosynthesis of various plant secondary metabolites (map00999)
Biosynthesis of phenylpropanoids (map01061)
Metabolic pathways (map01100)
Biosynthesis of secondary metabolites (map01110)
Degradation of aromatic compounds (map01220)

Modules:
Monolignol biosynthesis, phenylalanine/tyrosine => monolignol (M00039)
Flavanone biosynthesis, phenylalanine => naringenin (M00137)
Flavanone biosynthesis, p-coumaroyl-CoA => liquiritigenin (M00940)

Classification:
Lipids > FA  Fatty acyls > FA07 Fatty esters > FA0705 Fatty acyl CoAs
Phytochemical compounds > Phenylpropanoids > Monolignols > Paracoumaryl alcohol derivatives

Cross-references:
CAS: 119785-99-8
PubChem: 3523
ChEBI: 15499
LIPIDMAPS: LMFA07050265
KNApSAcK: C00007280
PDB-CCD: WCA[PDBj]
J-GLOBAL: J796.717I
